KtzR, Flavin-dependent halogenase (MITE MITE0000030; uniprot A8CF74, genpept ABV56598.1)

Organism: Kutzneria sp. 744
Cluster: Kutzneride 1, Kutzneride 2, Kutzneride 3, Kutzneride 4 (MIBiG BGC0000378)
Cofactors: FAD
Mismatch between protein sequences of UniProt A8CF74 and GenPept ABV56598.1 - UniProt sequence correct.

Reaction 1: halogenation. KtzR is a regiospecific halogenase that catalyzes chlorination at the 6-position of 7-Cl-L-Tryptophan to generate 6,7-diCl-L-Trp.
  NC(Cc1c[nH]c2c(Cl)cccc12)C(=O)O => NC(Cc1c[nH]c2c(Cl)c(Cl)ccc12)C(=O)O (C6 chlorination of 7-Cl-L-tryptophan) [intermediate]
  reaction SMARTS: [#7:1]-[#6:2](-[#6:14](-[#8:16])=[#8:15])-[#6:3]-[#6:4]1:[#6:13]2:[#6:7](:[#6:8](:[#6:10]:[#6:11]:[#6:12]:2)-[Cl:9]):[#7:6]:[#6:5]:1>>[#7:1]-[#6:2](-[#6:14](-[#8:16])=[#8:15])-[#6:3]-[#6:4]1:[#6:13]2:[#6:7](:[#6:8](:[#6:10](-[Cl]):[#6:11]:[#6:12]:2)-[Cl:9]):[#7:6]:[#6:5]:1
  Rhea 55904, EC 1.14.19.60
  evidence: In vitro assay; doi:10.1021/ja806467a

References: doi:10.1021/ja806467a